A lipid-related gene of Danio rerio (LIPID MAPS Proteome Database).

GO function: heme binding (IEA); peroxidase activity (IDA); prostaglandin-endoperoxide synthase activity (IMP)
GO process: cellular response to organic cyclic compound (IDA); cyclooxygenase pathway (IEA); inflammatory response (IEA); kidney development (IMP); regulation of blood pressure (IEA); response to oxidative stress (IEA); vasculogenesis (IMP)
Domains: Epidermal growth factor-like domain; Haem peroxidase, animal; Haem_peroxidase; Prostaglandin G/H synthase 1

The entry described above is ptgs1, prostaglandin-endoperoxide synthase 1 (Danio rerio).